Enzyme: MRK1
Species: Saccharomyces cerevisiae
Database: iPTMnet
Note: the organism is that of the substrates

Substrates (phosphorylation sites) (1):
- UME6 (DNA-binding transcriptional regulator UME6): S107 (PhosphoGRID); T103 (PhosphoGRID); T99 (PhosphoGRID); PMID 10891485, 19779198, 21177495, 9372955
